butylparaben
Mus musculus, Comparative Toxicogenomics Database, MeSH C038091

Butylparaben results in increased expression of mRNA:
- Adipoq, Cebpa, Fabp4, Fasn, Lep, Lpin1, Plin1, Pparg (PMID 22956630)
- Atf4, Ddit3, Hspa5, Xbp1 (PMID 36277366)

Butylparaben results in decreased expression of mRNA:
- Acan, Alpl, Bglap, Col10a1, Col2a1, Runx2, Spp1 (PMID 28527915)

Butylparaben results in decreased activity of protein:
- Faah (PMID 27659731)

Butylparaben results in increased activity of protein:
- Pparg (PMID 28527915)

Butylparaben results in increased expression of mRNA alternative form:
- Xbp1 (PMID 36277366)

Interactions in context:
- 2-chloro-5-nitrobenzanilide inhibits the reaction [butylparaben results in increased expression of ADIPOQ mRNA] (PMID 22956630)
- bisphenol A diglycidyl ether inhibits the reaction [butylparaben results in increased expression of ADIPOQ mRNA] (PMID 22956630)
- butylparaben promotes the reaction [Dexamethasone results in increased expression of ADIPOQ mRNA] (PMID 22956630)
- Mifepristone inhibits the reaction [butylparaben results in increased expression of ADIPOQ mRNA] (PMID 22956630)
- NR3C1 protein promotes the reaction [butylparaben results in decreased expression of ALPL mRNA] (PMID 28527915)
- PPARG protein promotes the reaction [butylparaben results in decreased expression of ALPL mRNA] (PMID 28527915)
- 2-chloro-5-nitrobenzanilide inhibits the reaction [butylparaben results in increased expression of CEBPA mRNA] (PMID 22956630)
- bisphenol A diglycidyl ether inhibits the reaction [butylparaben results in increased expression of CEBPA mRNA] (PMID 22956630)
- butylparaben promotes the reaction [Dexamethasone results in increased expression of CEBPA mRNA] (PMID 22956630)
- Mifepristone inhibits the reaction [butylparaben results in increased expression of CEBPA mRNA] (PMID 22956630)
- PPARG protein promotes the reaction [butylparaben results in increased expression of CEBPA mRNA] (PMID 28527915)
- Rimonabant inhibits the reaction [butylparaben results in increased expression of CEBPA mRNA] (PMID 27659731)
- butylparaben promotes the reaction [Dexamethasone results in increased expression of FABP4 mRNA] (PMID 22956630)
- NR3C1 protein promotes the reaction [butylparaben results in increased expression of FABP4 mRNA] (PMID 28527915)
- PPARG mutant form inhibits the reaction [butylparaben results in increased expression of FABP4 mRNA] (PMID 22956630)
- PPARG protein promotes the reaction [butylparaben results in increased expression of FABP4 mRNA] (PMID 28527915)
- butylparaben promotes the reaction [Dexamethasone results in increased expression of FASN mRNA] (PMID 22956630)
- [Dexamethasone co-treated with butylparaben] results in increased expression of LPIN1 mRNA (PMID 22956630)
- NR3C1 mutant form inhibits the reaction [butylparaben results in increased expression of LPIN1 mRNA] (PMID 22956630)
- NR3C1 protein promotes the reaction [butylparaben results in decreased expression of SPP1 mRNA] (PMID 28527915)
- NR3C1 protein promotes the reaction [butylparaben results in increased expression of PLIN1 mRNA] (PMID 28527915)
- NR3C1 protein results in increased susceptibility to butylparaben (PMID 28527915)
- PPARG mutant form inhibits the reaction [butylparaben results in increased expression of PLIN1 mRNA] (PMID 22956630)
- PPARG protein promotes the reaction [butylparaben results in increased expression of PLIN1 mRNA] (PMID 28527915)
- 2-chloro-5-nitrobenzanilide inhibits the reaction [butylparaben results in increased expression of PPARG mRNA] (PMID 22956630)
- bisphenol A diglycidyl ether inhibits the reaction [butylparaben results in increased expression of PPARG mRNA] (PMID 22956630)
- butylparaben promotes the reaction [Dexamethasone results in increased expression of PPARG mRNA] (PMID 22956630)
- Mifepristone inhibits the reaction [butylparaben results in increased expression of PPARG mRNA] (PMID 22956630)
- PPARG protein inhibits the reaction [butylparaben results in decreased expression of SPP1 mRNA] (PMID 28527915)
- PPARG protein promotes the reaction [butylparaben binds to and results in increased activity of PPARG protein] (PMID 24155963)
- PPARG protein results in increased susceptibility to butylparaben (PMID 28527915)

Effects on cell and tissue processes:
- butylparaben results in decreased cell growth, in Embryoid Bodies (PMID 36277366)
- butylparaben results in decreased cellular metabolic process, in Embryonic Stem Cells, Cell Line (PMID 36277366)
- butylparaben results in decreased cellular metabolic process, in 3T3 Cells (PMID 36277366)
- butylparaben results in decreased cellular metabolic process, in Embryoid Bodies (PMID 36277366)
- butylparaben results in increased fat cell differentiation, in 3T3 Cells (PMID 24155963)
- T 0070907 inhibits the reaction [butylparaben results in increased fat cell differentiation], in 3T3 Cells (PMID 24155963)
- butylparaben results in increased lipid droplet formation, in Mesenchymal Stem Cells, Cell Line, Tumor (PMID 28527915)
- PPARG protein promotes the reaction [butylparaben results in increased lipid droplet formation], in Mesenchymal Stem Cells, Cell Line, Tumor (PMID 28527915)
- butylparaben inhibits the reaction [BMP2 protein results in increased positive regulation of chondrocyte differentiation], in Mesenchymal Stem Cells, Cell Line, Tumor (PMID 28527915)
- butylparaben promotes the reaction [[1-Methyl-3-isobutylxanthine co-treated with INS protein co-treated with Dexamethasone] results in increased positive regulation of fat cell differentiation], in Mesenchymal Stem Cells, Cell Line, Tumor (PMID 28527915)
- butylparaben results in increased positive regulation of fat cell differentiation, in 3T3-L1 Cells (PMID 27659731)
- PPARG protein promotes the reaction [butylparaben promotes the reaction [[1-Methyl-3-isobutylxanthine co-treated with INS protein co-treated with Dexamethasone] results in increased positive regulation of fat cell differentiation]], in Mesenchymal Stem Cells, Cell Line, Tumor (PMID 28527915)
- butylparaben inhibits the reaction [BMP7 protein results in increased positive regulation of osteoblast differentiation], in Mesenchymal Stem Cells, Cell Line, Tumor (PMID 28527915)
- NR3C1 protein promotes the reaction [butylparaben inhibits the reaction [BMP7 protein results in increased positive regulation of osteoblast differentiation]], in Mesenchymal Stem Cells, Cell Line, Tumor (PMID 28527915)
- PPARG protein promotes the reaction [butylparaben inhibits the reaction [BMP7 protein results in increased positive regulation of osteoblast differentiation]], in Mesenchymal Stem Cells, Cell Line, Tumor (PMID 28527915)
- butylparaben affects regulation of gastrulation, in Embryoid Bodies, Embryonal Carcinoma Stem Cells (PMID 28184906)
